PIGT deficiency in GPI-anchor biosynthesis
KEGG network element N00750, Homo sapiens
Type: Variant

Definition:
PI+UDP-GlcNAc -- (PIGA+PIGC+PIGH+PIGP+PIGQ+PIGY+DPM2) >> PIGL >> PIGW >> (PIGM+PIGX) >> PIGV >> PIGN >> PIGB >> (PIGO+PIGF) >> PIGT*

Steps:
(1) PI+UDP-GlcNAc (1-Phosphatidyl-D-myo-inositol+UDP-N-acetyl-D-glucosamine) is processed by (PIGA+PIGC+PIGH+PIGP+PIGQ+PIGY+DPM2), then PIGL, then PIGW, then (PIGM+PIGX), then PIGV, then PIGN, then PIGB, then (PIGO+PIGF).
(2) The mutant PIGT* fails to act on the product of (PIGO+PIGF).

Variants:
51604v1  PIGT deficiency

Metabolites:
1-Phosphatidyl-D-myo-inositol (C01194)
UDP-N-acetyl-D-glucosamine (G10610)

Genes:
PIGA; phosphatidylinositol glycan anchor biosynthesis class A (GeneID 5277)
PIGC; phosphatidylinositol glycan anchor biosynthesis class C (GeneID 5279)
PIGH; phosphatidylinositol glycan anchor biosynthesis class H (GeneID 5283)
PIGP; phosphatidylinositol glycan anchor biosynthesis class P (GeneID 51227)
PIGQ; phosphatidylinositol glycan anchor biosynthesis class Q (GeneID 9091)
PIGY; phosphatidylinositol glycan anchor biosynthesis class Y (GeneID 84992)
DPM2; dolichyl-phosphate mannosyltransferase subunit 2, regulatory (GeneID 8818)
PIGL; phosphatidylinositol glycan anchor biosynthesis class L (GeneID 9487)
PIGW; phosphatidylinositol glycan anchor biosynthesis class W (GeneID 284098)
PIGM; phosphatidylinositol glycan anchor biosynthesis class M (GeneID 93183)
PIGX; phosphatidylinositol glycan anchor biosynthesis class X (GeneID 54965)
PIGV; phosphatidylinositol glycan anchor biosynthesis class V (GeneID 55650)
PIGN; phosphatidylinositol glycan anchor biosynthesis class N (GeneID 23556)
PIGB; phosphatidylinositol glycan anchor biosynthesis class B (GeneID 9488)
PIGO; phosphatidylinositol glycan anchor biosynthesis class O (GeneID 84720)
PIGF; phosphatidylinositol glycan anchor biosynthesis class F (GeneID 5281)
PIGT; phosphatidylinositol glycan anchor biosynthesis class T (GeneID 51604)

Network maps:
GPI-anchor biosynthesis (nt06018)

Pathways:
Glycosylphosphatidylinositol (GPI)-anchor biosynthesis (hsa00563)

Diseases:
Inherited glycosylphosphatidylinositol deficiencies (H01489)
Multiple congenital anomalies-hypotonia-seizures syndrome (H01486)

References:
Lam C et al. Expanding the clinical and molecular characteristics of PIGT-CDG, a disorder of glycosylphosphatidylinositol anchors. Mol Genet Metab 115:128-140 (2015) doi:10.1016/j.ymgme.2015.04.007
